Drug: Mebeverine hydrochloride (USAN)
KEGG drug D04868

[Properties]
- Formula: C25H35NO5. HCl
- Exact mass: 465.2282
- Mol weight: 466.01

[Efficacy]
- Antispasmodic, Smooth muscle relaxant, Muscarinic acetylcholine receptor antagonist

[Pathways of the targets]
- Calcium signaling pathway (hsa04020)
- cAMP signaling pathway (hsa04024)
- Neuroactive ligand-receptor interaction (hsa04080)
- Cholinergic synapse (hsa04725)

[Interactions]
- Drug interaction

[Class]
- Neuropsychiatric agent
- DG01491  Muscarinic cholinergic receptor antagonist

[Classification]
- Anatomical Therapeutic Chemical (ATC) classification > A ALIMENTARY TRACT AND METABOLISM > A03 DRUGS FOR FUNCTIONAL GASTROINTESTINAL DISORDERS > A03A DRUGS FOR FUNCTIONAL GASTROINTESTINAL DISORDERS > A03AA Synthetic anticholinergics, esters with tertiary amino group > A03AA04 Mebeverine
- Drug groups > Neuropsychiatric agent > DG01491  Muscarinic cholinergic receptor antagonist > DG00030  Mebeverine
- Target-based classification of drugs > G Protein-coupled receptors > Rhodopsin family > Acetylcholine (muscarinic) > CHRM

[Comment]
- ATC code: A03AA04
- Chemical structure group: DG00030

[Cross-references]
- CAS: 2753-45-9
- PubChem: 47206639
- LigandBox: D04868
- NIKKAJI: J310.936D
